Text mining of the figure suggests these Homo sapiens genes: PGC, BAX, MROS, MCU, MFN2, ATF4, VDAC1

Caption: Mechanism of 1-DNJ alleviating OS in porcine GCs. (A) When OS occurs in porcine GCs, the ERS pathway is activated, leading to ER damage and the triggering of ERS. Meanwhile, mitochondrial function is impaired and the level of mitochondrial OS is increased. During this process, OS affects the communication between the mitochondria and ER through MAMs, resulting in an increase in the content of Ca2+ in the mitochondria and changes in the activities of apoptosis-related proteins Bax, Bcl2, and Caspase3. Ultimately, this leads to an increase in apoptosis of porcine GCs. (B) When OS occurs in GCs, the addition of 1-DNJ can inhibit the activity of the PERK-ATF4 signaling pathway, relieve ERS, restore ER and mitochondrial functions, prevent ER calcium inflow from the ER into the mitochondria by regulating the expression of MAMs-related proteins and MCU, reduce mitochondrial OS levels, and restore MMP and ATP synthesis. Moreover, MFN2 is a potential target gene downstream of ATF4. Ultimately, 1-DNJ promotes the expression of the anti-apoptosis-related protein Bcl2, inhibits the expression of pro-apoptosis proteins BAX and Caspase3, and finally, alleviates the apoptosis of porcine GCs caused by OS. This figure was drawn by Figdraw
Paper: Effect of 1-DNJ on Oxidative Stress-Induced Apoptosis in Porcine Ovarian GCs Through Modulation of the PERK-ATF4/MFN2 Signaling Pathway. Wenwen Xing, et al. Antioxidants (Basel). 2025 Apr;14(4). PMC12024285, F12
Pathway figure: 1-DNJ alleviating OS in porcine GCs
